Pathway figure: Molecular mechanism and regulatory pathways of ferroptosis
Paper: Involvement of ferroptosis in metabolic dysfunction-associated steatohepatitis-related liver diseases. Yiran Liu, et al. J Mol Med (Berl). 2025 Oct 6;103(11-12). PMC12675734, F1
Candidate Homo sapiens genes, from OCR of the figure and alias matching: NCOA4, SLC39A14, SLC40A1, SLC3A2, GCH1, DHFR, GSS, GPX4, GSR, ACSL4, LPCAT3, POR

Caption: Molecular mechanism and regulatory pathways of ferroptosis. The storage, release, import, and export of iron impact the ferroptosis sensitivity of cells. Disruption of iron homeostasis and intracellular iron overload can lead to the generation of ROS through the Fenton reaction, thereby promoting membrane lipid peroxidation and triggering ferroptosis. Ferroptosis is primarily regulated by three antioxidant axes: the system Xc−-GSH-GPX4 axis, the FSP1-CoQ-NADPH axis, and the GCH1-BH4-DHFR axis, all of which rely on NADPH as electron donors. ROS, reactive oxygen species; GSH, glutathione; GPX4, glutathione peroxidase 4; FSP1, ferroptosis suppressor protein1; CoQ, coenzyme Q; NADPH, nicotinamide adenine phosphate dinucleotide; GCH1, guanosine triphosphate cyclohydrolase 1; BH4, tetrahydrobiopterin; DHFR, dihydrofolate reductase; ACSL4, acyl-CoA synthetase long-chain family member 4; TfR1, transferrin receptor1; NTBI, non-transferrin-bound iron; NCOA4, nuclear receptor coactivator 4; MVB, multivesicular bodies; GCL, glutamate-cysteine ligase; GSR, glutathione reductase; LPCAT3, lysophosphatidylcholine acyltransferase 3; ALOX, lipoxygenase; POR, cytochrome P450 oxidoreductase; CISD1, CDGSH iron-sulfur domain 1
